Caption: Diagram showing the schematic workflow including bioinformatic data analysis and experiments of this studyVirulent H37Rv and avirulent H37Ra reference strains were used to infect PMA-differentiated THP-1 macrophages. Cells and corresponding exosomes were collected for phenotypic, transcriptomic, and proteomic studies (left panel). Characteristics of infected macrophages were further explored, including the transcriptomic atlas after Mtb infection and the immune mechanisms in macrophages to resist Mtb (middle panel). Characteristics of secreted exosomes were then analyzed, including the selective mechanisms and the anti-TB effect of the treated exosomes (right panel). PMA, phorbol 12-myristate 13-acetate; MTT, methyl thiazolyl tetrazolium; CFU, colony-forming unit; DEG, differentially expressed gene; IPA, Ingenuity Pathway Analysis; Mtb, Mycobacterium tuberculosis
Paper: Macrophage Response to Avirulent and Virulent Mycobacterium tuberculosis and Anti-TB Effects of Exosome Treatment. Li Yang, et al. Genomics Proteomics Bioinformatics. 2025 Dec;23(6). PMC13234453, F1
Pathway figure: Diagram showing the schematic workflow including bioinformatic data analysis and experiments of this studyVirulent H37Rv and avirulent H37Ra reference strains were used to infect PMA-differentiated THP-1 macrophages
